# PSMA1
Organism: Homo sapiens

Complexes listed under this subunit:
ProTalpha C5 complex: PTMA, PSMA1, ANP32A, SLC25A3, C1QBP [CORUM; PMID 29106904]
PSMA7, PSMG1, PSMA1, PSMA2, PSMA3, PSMA4, PSMA5, PSMA6, PSMG4, PSMG2, PSMG3 [PDB; PDB:8tm3]
PSMA7, PSMG1, PSMA1, PSMA2, PSMA3, PSMA4, PSMA5, PSMB3, PSMA6, PSMG2, PSMB7, POMP [PDB; PDB:8qyl]
PSMA7, PSMG1, PSMA1, PSMA2, PSMA3, PSMA4, PSMA5, PSMA6, PSMG4, PSMG2, PSMB7, PSMG3, POMP [PDB; PDB:8qyj]
Ubiquilin-proteasome complex: PSMA1, PSMA2, PSMA6, UBE3A, UBQLN2, UBQLN1 [CORUM, Compleat; PMID 10983987]
PSMA7, PSMG1, PSMB1, PSMA1, PSMA2, PSMA3, PSMA4, PSMA5, PSMB5, PSMB3, PSMB2, PSMA6, PSMG2, PSMB7, POMP [PDB; PDB:8qz9]
PSMA7, PSMB1, PSMA1, PSMA2, PSMA3, PSMA4, PSMA5, PSMB4, PSMB6, PSMB5, PSMB3, PSMB2, PSMA6, AKIRIN2 x2, PSMB7 [PDB; PDB:7nht]
PSMA7, PSMG1, PSMA1, PSMA2, PSMA3, PSMA4, PSMA5, PSMB3, PSMB2, PSMA6, PSMG2, PSMB7, POMP [PDB; PDB:8tm4, PDB:8tm5, PDB:8qym]
proteasome core complex, alpha-subunit complex: PSMA7, PSMA1, PSMA2, PSMA3, PSMA4, PSMA5, PSMA6, PSMA8 [Compleat; PMID 11917093, 9096325]
20S proteasome: PSMA7, PSMB1, PSMA1, PSMA2, PSMA3, PSMA4, PSMB8, PSMA5, PSMB4, PSMB6, PSMB5, PSMB3, PSMB2, PSMA6, PSMA8, PSMB7 [Compleat; PMID 10436176]
immunoproteasome: PSMA7, PSMB1, PSMA1, PSMA2, PSMA3, PSMA4, PSMB8, PSMB9, PSMA5, PSMB4, PSMB5, PSMB10, PSMB3, PSMB2, PSMA6, PSMA8 [Compleat; PMID 10436176]
PSMA7 x2, PSMG1, PSMB1 x2, PSMA1 x2, PSMA2 x2, PSMA3 x2, PSMA4 x2, PSMA5 x2, PSMB4 x2, PSMB6 x2, PSMB5 x2, PSMB3 x2, PSMB2 x2, PSMA6 x2, PSMG2, PSMB7 x2 [PDB; PDB:8yiz]
20S proteasome: PSMB11, PSMA7, PSMB1, PSMA1, PSMA2, PSMA3, PSMA4, PSMB8, PSMB9, PSMA5, PSMB4, PSMB6, PSMB5, PSMB10, PSMB3, PSMB2, PSMA6, PSMA8, PSMB7 [Compleat; PMID 9087403]
HT_SC_Cluster12: PSMB11, PSMA7, PSMD3, PSMB1, PSMA1, PSMA2, PSMA3, PSMA4, PSMB8, PSMB9, PSMA5, PSMB4, PSMB6, PSMB5, TTK, PSMB10, PSMB3, PSMB2, HUNK, PSMA6, PSME4, PSMA8, PSMB7 [Compleat]
PSMA7 x2, PSMG1 x2, PSMB1 x2, PSMA1 x2, PSMA2 x2, PSMA3 x2, PSMA4 x2, PSMA5 x2, PSMB4 x2, PSMB6 x2, PSMB5 x2, PSMB3 x2, PSMB2 x2, PSMA6 x2, PSMG2 x2, PSMB7 x2, POMP x2 [PDB; PDB:8qyn, PDB:8yix, PDB:8qys, PDB:8yiy, PDB:8tm6]
20S spermatoproteasome complex: PSMB1 x2, PSMA1 x2, PSMA2 x2, PSMA3 x2, PSMA4 x2, PSMA5 x2, PSMB4 x2, PSMB6 x2, PSMB5 x2, PSMB3 x2, PSMB2 x2, PSMA6 x2, PSMA8 x2, PSMB7 x2 [ComplexPortal; PMID 35377789, 31380390, 14755292, 23706739, 31402338]
20S thymoproteasome complex: PSMB11 x2, PSMA7 x2, PSMB1 x2, PSMA1 x2, PSMA2 x2, PSMA3 x2, PSMA4 x2, PSMB9 x2, PSMA5 x2, PSMB4 x2, PSMB10 x2, PSMB3 x2, PSMB2 x2, PSMA6 x2 [ComplexPortal; PMID 23569244, 33019542, 14755292, 30104634, 30650357, 33815406]
20S immunoproteasome complex: PSMA7 x2, PSMB1 x2, PSMA1 x2, PSMA2 x2, PSMA3 x2, PSMA4 x2, PSMB8 x2, PSMB9 x2, PSMA5 x2, PSMB4 x2, PSMB10 x2, PSMB3 x2, PSMB2 x2, PSMA6 x2 [ComplexPortal, PDB; PMID 31380390, 33019542, 30104634, 31283222, 14755292, 34943869; PDB:7b12, PDB:7awe, PDB:6avo, PDB:6E5B, PDB:6e5b]
PA200-20S single-capped proteasome: PSMA7 x2, PSMB1 x2, PSMA1 x2, PSMA2 x2, PSMA3 x2, PSMA4 x2, PSMA5 x2, PSMB4 x2, PSMB6 x2, PSMB5 x2, PSMB3 x2, PSMB2 x2, PSMA6 x2, PSME4, PSMB7 x2 [ComplexPortal, PDB; PMID 32134919, 27003159, 31473102, 36009043, 14755292; PDB:6KWY, PDB:6rey, PDB:6kwy, PDB:8cvs, PDB:6REY, PDB:7naq]
PA28gamma-20S proteasome: PSMA7 x2, PSMB1 x2, PSMA1 x2, PSMA2 x2, PSMA3 x2, PSMA4 x2, PSMA5 x2, PSMB4 x2, PSMB6 x2, PSMB5 x2, PSMB3 x2, PSMB2 x2, PSMA6 x2, PSME3 x14, PSMB7 x2 [CORUM, Compleat, ComplexPortal; PMID 35714770, 33562807, 32935661, 33526472, 7811265, 14755292, 35892577, 14760721, 35858375; PDB:7YQD, PDB:7YQC]
PA28-20S proteasome: PSMA7 x2, PSMB1 x2, PSMA1 x2, PSMA2 x2, PSMA3 x2, PSMA4 x2, PSMA5 x2, PSMB4 x2, PSMB6 x2, PSMB5 x2, PSMB3 x2, PSMB2 x2, PSMA6 x2, PSME1 x2, PSMB7 x2, PSME2 x2 [CORUM, Compleat, ComplexPortal, PDB; PMID 35714770, 35858375, 26892607, 11676531, 14755292, 33498876; PDB:7NAO, PDB:7nao, PDB:8CXB, PDB:7NAP, PDB:7nap, PDB:8cxb]
20S proteasome: PSMA7 x2, PSMB1 x2, PSMA1 x2, PSMA2 x2, PSMA3 x2, PSMA4 x2, PSMA5 x2, PSMB4 x2, PSMB6 x2, PSMB5 x2, PSMB3 x2, PSMB2 x2, PSMA6 x2, PSMB7 x2 [CORUM, Compleat, ComplexPortal, PDB; PMID 31100951, 27155164, 7811265, 14755292, 31473102, 27430664, 29254231, 34702852; PDB:8bzl, PDB:4r3o, PDB:7lxv, PDB:7PG9, PDB:5LEX, PDB:4r67, PDB:5lf0, PDB:6rgq]